hepoxilin B3 hydrolase
KEGG reaction R07037

[Equation]
Hepoxilin B3 + H2O <=> Trioxilin B3

[Compounds]
- H2O (C00001, H2O)
- Hepoxilin B3 (C14810, C20H32O4)
- Trioxilin B3 (C14811, C20H34O5)

[Substrate-product pairs]
- Hepoxilin B3 / Trioxilin B3 (RC01757)

[Pathways]
- Arachidonic acid metabolism (map00590)

[Enzymes]
- (EC 3.3.2.-)
